Network: SEMA3-CRMP2/MAPT axon guidance signaling
KEGG network element N01835, Homo sapiens
Type: 

[Definition]
SEMA3A -> PLXNA1+NRP1 -> FYN,FES,FER -> (CDK5+CDK5R1) -> CRMP1/2,MAPT == (TUBA+TUBB)

[Steps]
Step 1: SEMA3A activates PLXNA1+NRP1.
Step 2: PLXNA1+NRP1 activates FYN,FES,FER.
Step 3: FYN,FES,FER activates (CDK5+CDK5R1).
Step 4: (CDK5+CDK5R1) activates CRMP1/2,MAPT (CRMP1, DPYSL2, MAPT).
Step 5: CRMP1/2,MAPT forms a complex with (TUBA+TUBB) ((TUBA1A, TUBA1B, TUBA1C, TUBA3C, TUBA3D, TUBA3E, TUBA4A, TUBA8)+(TUBB, TUBB1, TUBB2A, TUBB2B, TUBB3, TUBB4A, TUBB4B, TUBB6, TUBB8)).

[Genes]
* SEMA3A; semaphorin 3A (GeneID 10371)
* FYN; FYN proto-oncogene, Src family tyrosine kinase (GeneID 2534)
* FES; FES proto-oncogene, tyrosine kinase (GeneID 2242)
* FER; FER tyrosine kinase (GeneID 2241)
* CDK5; cyclin dependent kinase 5 (GeneID 1020)
* CDK5R1; cyclin dependent kinase 5 regulatory subunit 1 (GeneID 8851)
* CRMP1; collapsin response mediator protein 1 (GeneID 1400)
* DPYSL2; dihydropyrimidinase like 2 (GeneID 1808)
* MAPT; microtubule associated protein tau (GeneID 4137)
* TUBA1A; tubulin alpha 1a (GeneID 7846)
* TUBA1B; tubulin alpha 1b (GeneID 10376)
* TUBA1C; tubulin alpha 1c (GeneID 84790)
* TUBA3C; tubulin alpha 3c (GeneID 7278)
* TUBA3D; tubulin alpha 3d (GeneID 113457)
* TUBA3E; tubulin alpha 3e (GeneID 112714)
* TUBA4A; tubulin alpha 4a (GeneID 7277)
* TUBA8; tubulin alpha 8 (GeneID 51807)
* TUBB; tubulin beta class I (GeneID 203068)
* TUBB1; tubulin beta 1 class VI (GeneID 81027)
* TUBB2A; tubulin beta 2A class IIa (GeneID 7280)
* TUBB2B; tubulin beta 2B class IIb (GeneID 347733)
* TUBB3; tubulin beta 3 class III (GeneID 10381)
* TUBB4A; tubulin beta 4A class IVa (GeneID 10382)
* TUBB4B; tubulin beta 4B class IVb (GeneID 10383)
* TUBB6; tubulin beta 6 class V (GeneID 84617)
* TUBB8; tubulin beta 8 class VIII (GeneID 347688)

[References]
* Neufeld G and Kessler O. The semaphorins: versatile regulators of tumour progression and tumour angiogenesis.
* Sanchez-Huertas C and Herrera E. With the Permission of Microtubules: An Updated Overview on Microtubule Function During Axon Pathfinding.
* Sasaki Y et al. Fyn and Cdk5 mediate semaphorin-3A signaling, which is involved in regulation of dendrite orientation in cerebral cortex.
